Transcription factor: Zic2 (zinc finger protein of the cerebellum 2)
Species: Mus musculus
Database: TRRUST v2
Content: regulatory links found by sentence-based text mining and checked by hand

Activated targets (2):
- Epha4 (Eph receptor A4): PMID 24360543
- Myf5 (myogenic factor 5): PMID 21211521

Repressed targets (2):
- Afp (alpha fetoprotein): PMID 16765502
- Robo3 (roundabout guidance receptor 3): PMID 24360543

Targets, direction not stated (1):
- Slc6a4 (solute carrier family 6 (neurotransmitter transporter, serotonin), member 4): PMID 20676059
